Inflamatory events in light-exposed tissues leads to Increased, Invasion
Key event relationship 2916, AOP-Wiki
Upstream event: Inflamatory events in light-exposed tissues
Downstream event: Increased, Invasion

Part of:
- Androgen receptor activation leading to prostate cancer (AOP 495)